Reaction: GDP-4-dehydro-alpha-D-rhamnose + L-glutamate = GDP-4-dehydro-3,6-dideoxy-alpha-D-mannose + 2-oxoglutarate + NH4(+)
Mass and charge balanced.
Compounds:
- GDP-4-dehydro-alpha-D-rhamnose (MNXM1104155; chebi:57964), C16H21N5O15P2, charge -2, SMILES C[C@H]1O[C@H](OP(=O)([O-])OP(=O)([O-])OC[C@H]2O[C@@H](N3C=NC4=C3N=C(N)NC4=O)[C@H](O)[C@@H]2O)[C@@H](O)[C@@H](O)C1=O
- L-glutamate (MNXM741173; chebi:29985), C5H8NO4, charge -1, SMILES [NH3+][C@@H](CCC(=O)[O-])C(=O)[O-]
- GDP-4-dehydro-3,6-dideoxy-alpha-D-mannose (MNXM11650; chebi:73931), C16H21N5O14P2, charge -2, SMILES C[C@H]1O[C@H](OP(=O)([O-])OP(=O)([O-])OC[C@H]2O[C@@H](N3C=NC4=C3N=C(N)NC4=O)[C@H](O)[C@@H]2O)[C@@H](O)CC1=O
- 2-oxoglutarate (MNXM1368744; chebi:16810), C5H4O5, charge -2, SMILES O=C([O-])CCC(=O)C(=O)[O-]
- NH4(+) (MNXM729302; chebi:28938), H4N, charge 1, SMILES [H][N+]([H])([H])[H]

The same reaction in each source database:
- KEGG: GDP-4-dehydro-6-deoxy-D-mannose + L-Glutamate <=> GDP-4-dehydro-3,6-dideoxy-alpha-D-mannose + 2-Oxoglutarate + Ammonia
- MetaCyc: GDP-4-dehydro-alpha-D-rhamnose + L-glutamate = GDP-4-dehydro-3,6-dideoxy-alpha-D-mannose + 2-oxoglutarate + ammonium
- Rhea: GDP-4-dehydro-alpha-D-rhamnose + L-glutamate = GDP-4-dehydro-3,6-dideoxy-alpha-D-mannose + 2-oxoglutarate + NH4(+)
- ModelSEED: L-Glutamate + GDP-4-dehydro-D-rhamnose = NH3 + 2-Oxoglutarate + GDP-4-dehydro-3,6-dideoxymannose

Names: GDP-4-dehydro-alpha-D-rhamnose 3-hydro-lyase; GDP-4-dehydro-6-deoxy-alpha-D-mannose 3-dehydratase
EC numbers: 4.2.1.168 (GDP-4-dehydro-6-deoxy-alpha-D-mannose 3-dehydratase)
Source identifiers: KEGG R11409, MetaCyc RXN-17514, Rhea 49488, ModelSEED rxn46362
MetaNetX MNXR114706
